Neuropeptidomics Mass Spectrometry Reveals Signaling Networks Generated By Distinct Protease Pathways in Human Systems: Commentary Review
Neuropeptidomics Mass Spectrometry Reveals Signaling Networks Generated By Distinct Protease Pathways in Human Systems: Commentary Review. Vivian Hook, et al. J Am Soc Mass Spectrom. ;26(12):1970-1980. PMC4749436, Figure 4

Distinct cysteine protease and subtilisin-like protease pathways participate in proneuropeptide processing []. The cysteine proteases cathepsin L and human-specific cathepsin V in secretory vesicles functions as a processing enzyme for the production of neuropeptides. Human cathepsin L and cathepsin V cleave at dibasic residue sites within the pro-neuropeptide. Subsequence to cathepsins L and V, an aminopeptidase is needed to remove N-terminal basic residues, and carboxypeptidase E (CPE) removes C-terminal basic residues to generate active neuropeptides. The subtilisin-like protease pathway involves the proprotein convertases PC1/3 and PC2. The PC enzymes preferentially cleave at the C-terminal side of dibasic processing sites, which results in peptide intermediates with basic residue extensions at their C-termini that are removed by carboxypeptidase E.In mammalian species other than human, cathepsin L with the PC1/3 and PC2 proteases participate in neuropeptide production.

Automatic matches of the figure's words to Homo sapiens gene names (unchecked): MSMP, PKD2, PCSK1
